Guanine nucleotide-binding protein, beta-1 subunit (gene GNB1, UniProt A7E3V7, BMDBP02197)

Organism: Bos taurus
Type: enzyme
General function: Involved in activation of phospholipase C activity by G

Associated metabolites
Guanine